Pathway: L-asparagine biosynthesis
Organism: Bacillus thuringiensis (strain Al Hakam)

Class: Amino-acid biosynthesis

Sub-pathway: L-asparagine from L-aspartate (ammonia route)
Step 1 of 1: Aspartate--ammonia ligase, gene asnA (BALH_1587), UniProt A0RCH7, EC 6.3.1.1
  L-aspartate + NH4(+) + ATP = L-asparagine + AMP + diphosphate + H(+) [RHEA:11372]
  Location: Cytoplasm
  Evidence for the pathway: by sequence model
